Reaction: primary alcohol:oxygen oxidoreductase
KEGG reaction R00637

Equation:
Primary alcohol + Oxygen <=> Aldehyde + Hydrogen peroxide

Compounds:
  Oxygen (C00007, O2)
  Hydrogen peroxide (C00027, H2O2)
  Aldehyde (C00071, CHOR)
  Primary alcohol (C00226, CH3OR)

Substrate-product pairs:
  Aldehyde / Primary alcohol (RC00050)
  Oxygen / Hydrogen peroxide (RC02755)

Enzymes:
  alcohol oxidase (EC 1.1.3.13)

Cross-references:
  RHEA: 19832
